Curated chemical-gene interactions, Comparative Toxicogenomics Database
Organism: organism not stated

Interactions in context:
- the compound inhibits the reaction [CYBB protein binds to CAV1 protein] (PMID 24835767)

Effects on cell and tissue processes:
- [Tetradecanoylphorbol Acetate co-treated with the compound] results in increased cell population proliferation, in T-Lymphocytes (PMID 10760945)

Compound: Ionomycin (MeSH D015759)
